Reaction: UDP-N-acetyl-D-glucosamine + UDPglucuronate <-> UDP + Hyaluronate (SABIO-RK) (part 2 of 2)

Streptococcus pyogenes: hyaluronan synthase (EC 2.4.1.212).
  - UDP-N-acetyl-D-glucosamine + UDPglucuronate => Hyaluronate + UDP; rate law Michaelis-Menten; recombinant; pH 7, 30 °C; Km(UDPglucuronate) 5.04e-05 ± 1.08e-05 M, concentration(UDP-N-acetyl-D-glucosamine) 0.0015 M, concentration(UDPglucuronate) 1e-05 to 0.004 M, kcat 2.197e+05 ± 5.972e+04 s^-1
  - UDP-N-acetyl-D-glucosamine + UDPglucuronate => Hyaluronate + UDP; rate law Hill Cooperativity; recombinant; pH 7, 30 °C; kcat 2.197e+05 ± 5.972e+04 s^-1, S_half(UDP-N-acetyl-D-glucosamine) 0.000398 ± 0.000112 M, concentration(UDPglucuronate) 0.0005 M, concentration(UDP-N-acetyl-D-glucosamine) 1e-05 ± 0.004 M, Hill coefficient(UDP-N-acetyl-D-glucosamine) 1.8 ± 0.1
Streptococcus pyogenes: hyaluronan synthase (EC 2.4.1.212), hasA (P0C0H0). Source: Kinetic Characterization of the Recombinant Hyaluronan Synthases from Streptococcus pyogenes and Streptococcus equisimilis (PMID 9933624).
  - UDP-N-acetyl-D-glucosamine + UDPglucuronate => Hyaluronate + UDP; activated by Cardiolipin; rate law Michaelis-Menten; recombinant; pH 7, 30 °C; concentration(Cardiolipin) 0.002 M, concentration(UDPglucuronate) 5e-06 to 0.002 M, concentration(unknown compound) 0.003 to 0.005 mg/ml, Km(UDPglucuronate) 2e-05 ± 2.6e-06 M, concentration(UDP-N-acetyl-D-glucosamine) 0.0001 M, Vmax 1.25e-06 ± 1.944e-07 mol s^-1 g^-1
  - UDP-N-acetyl-D-glucosamine + UDPglucuronate => UDP + Hyaluronate; activated by Cardiolipin; rate law Michaelis-Menten; recombinant; pH 7, 30 °C; concentration(UDPglucuronate) 5e-06 to 0.002 M, concentration(unknown compound) 0.003 to 0.005 mg/ml, Km(UDPglucuronate) 3.6e-05 ± 2.5e-06 M, concentration(Cardiolipin) 0.002 M, Vmax 3.028e-06 ± 6.667e-07 mol s^-1 g^-1, concentration(UDP-N-acetyl-D-glucosamine) 0.0002 M
  - UDPglucuronate + UDP-N-acetyl-D-glucosamine => Hyaluronate + UDP; activated by Cardiolipin; rate law Michaelis-Menten; recombinant; pH 7, 30 °C; Km(UDPglucuronate) 6.6e-05 ± 5.8e-06 M, concentration(unknown compound) 0.003 to 0.005 mg/ml, Vmax 4.472e-06 ± 4.167e-07 mol s^-1 g^-1, concentration(Cardiolipin) 0.002 M, concentration(UDPglucuronate) 5e-06 to 0.002 M, concentration(UDP-N-acetyl-D-glucosamine) 0.0005 M
  - UDP-N-acetyl-D-glucosamine + UDPglucuronate => UDP + Hyaluronate; activated by Cardiolipin; rate law Michaelis-Menten; recombinant; pH 7, 30 °C; concentration(unknown compound) 0.003 to 0.005 mg/ml, Km(UDPglucuronate) 0.000131 ± 1.8e-05 M, concentration(UDPglucuronate) 5e-06 to 0.002 M, concentration(UDP-N-acetyl-D-glucosamine) 0.001 M, Vmax 7.111e-06 ± 4.722e-07 mol s^-1 g^-1, concentration(Cardiolipin) 0.002 M
  - UDP-N-acetyl-D-glucosamine + UDPglucuronate => UDP + Hyaluronate; activated by Cardiolipin; rate law Michaelis-Menten; recombinant; pH 7, 30 °C; concentration(Cardiolipin) 0.002 M, concentration(UDP-N-acetyl-D-glucosamine) 0.0015 M, Km(UDPglucuronate) 0.000175 ± 1.7e-05 M, concentration(unknown compound) 0.003 to 0.005 mg/ml, concentration(UDPglucuronate) 5e-06 to 0.002 M, Vmax 8.167e-06 ± 1.111e-07 mol s^-1 g^-1
  - UDP-N-acetyl-D-glucosamine + UDPglucuronate => UDP + Hyaluronate; activated by Cardiolipin; rate law Michaelis-Menten; recombinant; pH 7, 30 °C; concentration(UDPglucuronate) 5e-06 to 0.002 M, concentration(UDP-N-acetyl-D-glucosamine) 0.002 M, concentration(unknown compound) 0.003 to 0.005 mg/ml, Vmax 7.139e-06 ± 5.833e-07 mol s^-1 g^-1, concentration(Cardiolipin) 0.002 M, Km(UDPglucuronate) 0.000216 ± 6.4e-06 M
  - UDPglucuronate + UDP-N-acetyl-D-glucosamine => UDP + Hyaluronate; activated by Cardiolipin; rate law Hill Cooperativity; recombinant; pH 7, 30 °C; concentration(unknown compound) 0.003 to 0.005 mg/ml, Hill coefficient(UDP-N-acetyl-D-glucosamine) 1.7 ± 0, S_half(UDP-N-acetyl-D-glucosamine) 6.8e-05 ± 4.2e-06 M, Vmax 4.444e-07 ± 2.778e-08 mol s^-1 g^-1, concentration(Cardiolipin) 0.002 M, concentration(UDP-N-acetyl-D-glucosamine) 5e-06 to 0.0055 M, concentration(UDPglucuronate) 1e-05 M
  - UDP-N-acetyl-D-glucosamine + UDPglucuronate => Hyaluronate + UDP; activated by Cardiolipin; rate law Hill Cooperativity; recombinant; pH 7, 30 °C; concentration(Cardiolipin) 0.002 M, Hill coefficient(UDP-N-acetyl-D-glucosamine) 1.7 ± 0.1, concentration(UDP-N-acetyl-D-glucosamine) 5e-06 to 0.0055 M, concentration(UDPglucuronate) 5e-05 M, concentration(unknown compound) 0.003 to 0.005 mg/ml, S_half(UDP-N-acetyl-D-glucosamine) 8e-05 ± 1.1e-06 M, Vmax 1.889e-06 ± 1.667e-07 mol s^-1 g^-1
  - UDPglucuronate + UDP-N-acetyl-D-glucosamine => Hyaluronate + UDP; activated by Cardiolipin; rate law Hill Cooperativity; recombinant; pH 7, 30 °C; concentration(unknown compound) 0.003 to 0.005 mg/ml, concentration(UDPglucuronate) 0.0001 M, concentration(Cardiolipin) 0.002 M, Vmax 3.167e-06 ± 2.5e-07 mol s^-1 g^-1, Hill coefficient(UDP-N-acetyl-D-glucosamine) 1.9 ± 0.1, concentration(UDP-N-acetyl-D-glucosamine) 5e-06 to 0.0055 M, S_half(UDP-N-acetyl-D-glucosamine) 0.000126 ± 2.3e-05 M
  - UDPglucuronate + UDP-N-acetyl-D-glucosamine => UDP + Hyaluronate; activated by Cardiolipin; rate law Hill Cooperativity; recombinant; pH 7, 30 °C; concentration(unknown compound) 0.003 to 0.005 mg/ml, Hill coefficient(UDP-N-acetyl-D-glucosamine) 2 ± 0.1, concentration(UDP-N-acetyl-D-glucosamine) 5e-06 to 0.0055 M, Vmax 6.167e-06 ± 3.056e-07 mol s^-1 g^-1, S_half(UDP-N-acetyl-D-glucosamine) 0.000335 ± 2.3e-05 M, concentration(UDPglucuronate) 0.0005 M, concentration(Cardiolipin) 0.002 M
  - UDPglucuronate + UDP-N-acetyl-D-glucosamine => UDP + Hyaluronate; activated by Cardiolipin; rate law Hill Cooperativity; recombinant; pH 7, 30 °C; S_half(UDP-N-acetyl-D-glucosamine) 0.000434 ± 1.1e-05 M, concentration(UDPglucuronate) 0.001 M, concentration(UDP-N-acetyl-D-glucosamine) 5e-06 to 0.0055 M, concentration(unknown compound) 0.003 to 0.005 mg/ml, Hill coefficient(UDP-N-acetyl-D-glucosamine) 2 ± 0.1, concentration(Cardiolipin) 0.002 M, Vmax 8.25e-06 ± 1.944e-07 mol s^-1 g^-1
  - UDP-N-acetyl-D-glucosamine + UDPglucuronate => UDP + Hyaluronate; activated by Cardiolipin; rate law Hill Cooperativity; recombinant; pH 7, 30 °C; concentration(unknown compound) 0.003 to 0.005 mg/ml, S_half(UDP-N-acetyl-D-glucosamine) 0.000603 ± 4.9e-05 M, concentration(UDPglucuronate) 0.002 M, Vmax 6.778e-06 ± 7.778e-07 mol s^-1 g^-1, concentration(UDP-N-acetyl-D-glucosamine) 5e-06 to 0.0055 M, concentration(Cardiolipin) 0.002 M, Hill coefficient(UDP-N-acetyl-D-glucosamine) 2.2 ± 0.1
  - UDPglucuronate + UDP-N-acetyl-D-glucosamine => UDP + Hyaluronate; rate law Hill Cooperativity; recombinant; pH 7, 30 °C; Vmax 1.667e-07 ± 5.556e-08 mol s^-1 g^-1, concentration(unknown compound) 0.03 mg/ml, concentration(UDP-N-acetyl-D-glucosamine) 5e-06 to 0.002 M, Hill coefficient(UDP-N-acetyl-D-glucosamine) 2.1 ± 0.1, S_half(UDP-N-acetyl-D-glucosamine) 3.5e-05 ± 1e-06 M, concentration(UDPglucuronate) 1e-05 M
  - UDPglucuronate + UDP-N-acetyl-D-glucosamine => Hyaluronate + UDP; rate law Hill Cooperativity; recombinant; pH 7, 30 °C; concentration(unknown compound) 0.03 mg/ml, S_half(UDP-N-acetyl-D-glucosamine) 7.9e-05 ± 2e-06 M, concentration(UDP-N-acetyl-D-glucosamine) 5e-06 to 0.002 M, Vmax 3.889e-07 ± 2.778e-08 mol s^-1 g^-1, Hill coefficient(UDP-N-acetyl-D-glucosamine) 1.8 ± 0.1, concentration(UDPglucuronate) 5e-05 M
  - UDPglucuronate + UDP-N-acetyl-D-glucosamine => Hyaluronate + UDP; rate law Hill Cooperativity; recombinant; pH 7, 30 °C; Hill coefficient(UDP-N-acetyl-D-glucosamine) 1.8 ± 0, concentration(unknown compound) 0.03 mg/ml, concentration(UDPglucuronate) 0.0001 M, S_half(UDP-N-acetyl-D-glucosamine) 0.000125 ± 1e-06 M, Vmax 5.278e-07 ± 8.333e-08 mol s^-1 g^-1, concentration(UDP-N-acetyl-D-glucosamine) 5e-06 to 0.002 M
  - UDPglucuronate + UDP-N-acetyl-D-glucosamine => Hyaluronate + UDP; rate law Hill Cooperativity; recombinant; pH 7, 30 °C; concentration(UDPglucuronate) 0.0005 M, S_half(UDP-N-acetyl-D-glucosamine) 0.000149 ± 3e-06 M, concentration(unknown compound) 0.03 mg/ml, concentration(UDP-N-acetyl-D-glucosamine) 1e-05 to 0.002 M, Hill coefficient(UDP-N-acetyl-D-glucosamine) 2.2 ± 0.1, Vmax 6.111e-07 ± 2.778e-08 mol s^-1 g^-1
  - UDPglucuronate + UDP-N-acetyl-D-glucosamine => Hyaluronate + UDP; rate law Hill Cooperativity; recombinant; pH 7, 30 °C; Hill coefficient(UDP-N-acetyl-D-glucosamine) 1.9 ± 0.1, concentration(unknown compound) 0.03 mg/ml, concentration(UDPglucuronate) 0.001 M, Vmax 6.389e-07 ± 8.333e-08 mol s^-1 g^-1, concentration(UDP-N-acetyl-D-glucosamine) 1e-05 to 0.002 M, S_half(UDP-N-acetyl-D-glucosamine) 0.000155 ± 5e-06 M
  - UDP-N-acetyl-D-glucosamine + UDPglucuronate => UDP + Hyaluronate; rate law Michaelis-Menten; recombinant; pH 7, 30 °C; concentration(unknown compound) 0.03 mg/ml, concentration(UDPglucuronate) 1.3e-06 to 0.001 M, concentration(UDP-N-acetyl-D-glucosamine) 0.0001 M, Km(UDPglucuronate) 1.7e-05 ± 2e-06 M, Vmax 1.667e-07 ± 5.556e-08 mol s^-1 g^-1
  - UDP-N-acetyl-D-glucosamine + UDPglucuronate => Hyaluronate + UDP; rate law Michaelis-Menten; recombinant; pH 7, 30 °C; concentration(UDPglucuronate) 1.3e-06 to 0.001 M, Km(UDPglucuronate) 2.5e-05 ± 1e-06 M, concentration(unknown compound) 0.03 mg/ml, Vmax 3.889e-07 ± 2.778e-08 mol s^-1 g^-1, concentration(UDP-N-acetyl-D-glucosamine) 0.0002 M
  - UDPglucuronate + UDP-N-acetyl-D-glucosamine => UDP + Hyaluronate; rate law Michaelis-Menten; recombinant; pH 7, 30 °C; concentration(UDP-N-acetyl-D-glucosamine) 0.0005 M, concentration(unknown compound) 0.03 mg/ml, concentration(UDPglucuronate) 1.3e-06 to 0.001 M, Km(UDPglucuronate) 2.7e-05 ± 2e-06 M, Vmax 5.278e-07 ± 8.333e-08 mol s^-1 g^-1
  - UDPglucuronate + UDP-N-acetyl-D-glucosamine => UDP + Hyaluronate; rate law Michaelis-Menten; recombinant; pH 7, 30 °C; concentration(UDPglucuronate) 1.3e-06 to 0.001 M, Km(UDPglucuronate) 3.5e-05 ± 4e-06 M, concentration(UDP-N-acetyl-D-glucosamine) 0.001 M, concentration(unknown compound) 0.03 mg/ml, Vmax 6.111e-07 ± 2.778e-08 mol s^-1 g^-1
  - UDP-N-acetyl-D-glucosamine + UDPglucuronate => Hyaluronate + UDP; rate law Michaelis-Menten; recombinant; pH 7, 30 °C; concentration(unknown compound) 0.03 mg/ml, Km(UDPglucuronate) 4e-05 ± 4e-06 M, concentration(UDP-N-acetyl-D-glucosamine) 0.0015 M, Vmax 6.389e-07 ± 8.333e-08 mol s^-1 g^-1, concentration(UDPglucuronate) 1.3e-06 to 0.001 M
  - UDPglucuronate + UDP-N-acetyl-D-glucosamine => Hyaluronate + UDP; activated by Cardiolipin; rate law Michaelis-Menten; recombinant; pH 7, 30 °C; Vmax 1.278e-06 ± 1.111e-07 mol s^-1 g^-1, Km(UDPglucuronate) 6.2e-05 ± 7.8e-06 M, concentration(UDPglucuronate) 5e-06 to 0.002 M, concentration(Cardiolipin) 0 M, concentration(UDP-N-acetyl-D-glucosamine) 0.002 M, concentration(unknown compound) 0.003 to 0.005 mg/ml
  - UDP-N-acetyl-D-glucosamine + UDPglucuronate => Hyaluronate + UDP; activated by Cardiolipin; rate law Michaelis-Menten; recombinant; pH 7, 30 °C; Km(UDP-N-acetyl-D-glucosamine) 0.00136 ± 0.000128 M, concentration(UDP-N-acetyl-D-glucosamine) 5e-06 to 0.0055 M, concentration(Cardiolipin) 0 M, Vmax 1.278e-06 ± 1.111e-07 mol s^-1 g^-1, concentration(UDPglucuronate) 0.0015 M, concentration(unknown compound) 0.003 to 0.005 mg/ml
Streptococcus pyogenes: hyaluronan synthase (EC 2.4.1.212), hasA (P0C0H0), hasA (Q54866), hasA (Q54867). Source: The active streptococcal hyaluronan synthases (HASs) contain a single HAS monomer and multiple cardiolipin molecules (PMID 9748290).
  - UDPglucuronate + UDP-N-acetyl-D-glucosamine => UDP + Hyaluronate; rate law Michaelis-Menten; recombinant; pH 7, 30 °C; Km(UDP-N-acetyl-D-glucosamine) 0.000156 ± 9e-06 M, concentration(UDP-N-acetyl-D-glucosamine) 1e-05 to 0.003 M, concentration(unknown compound) 0.02 to 0.03 mg/ml, concentration(UDPglucuronate) 0.001 M
Streptococcus pyogenes: hyaluronan synthase (EC 2.4.1.212), hasA (Q54866), hasA (P0C0H0), hasA (Q54867). Source: The active streptococcal hyaluronan synthases (HASs) contain a single HAS monomer and multiple cardiolipin molecules (PMID 9748290).
  - UDP-N-acetyl-D-glucosamine + UDPglucuronate => UDP + Hyaluronate; rate law Michaelis-Menten; pH 7, 30 °C; concentration(UDPglucuronate) 3e-05 to 0.001 M, Km(UDPglucuronate) 3.7e-05 ± 2e-06 M, concentration(UDP-N-acetyl-D-glucosamine) 0.0015 M, concentration(unknown compound) 0.02 to 0.03 mg/ml
Streptococcus pyogenes: hyaluronan synthase (EC 2.4.1.212), hasA (Q54866), hasA (Q54867). Source: Purification and lipid dependence of the recombinant hyaluronan synthases from Streptococcus pyogenes and Streptococcus equisimilis (PMID 9933623).
  - UDPglucuronate + UDP-N-acetyl-D-glucosamine => Hyaluronate + UDP; cofactor Mg2+; rate law Hill Cooperativity; recombinant; pH 7, 30 °C; Hill coefficient(UDP-N-acetyl-D-glucosamine) 2 ± 0.2, concentration(unknown compound) 0.003 to 0.005 mg/ml, Vmax 8.333e-07 ± 3.611e-07 mol s^-1 g^-1, Km(UDP-N-acetyl-D-glucosamine) 0.00109 ± 0.00012 M, concentration(Mg2+) 0.02 M, concentration(UDPglucuronate) 0.001 M, concentration(UDP-N-acetyl-D-glucosamine) 0 to 0.0025 M
  - UDP-N-acetyl-D-glucosamine + UDPglucuronate => Hyaluronate + UDP; activated by Cardiolipin; cofactor Mg2+; rate law Hill Cooperativity; recombinant; pH 7, 30 °C; concentration(UDPglucuronate) 0.001 M, Vmax 4.972e-06 ± 1.083e-06 mol s^-1 g^-1, Km(UDP-N-acetyl-D-glucosamine) 0.00041 ± 0.00011 M, concentration(Cardiolipin) 0.002 M, concentration(Mg2+) 0.02 M, Hill coefficient(UDP-N-acetyl-D-glucosamine) 1.9 ± 0.1, concentration(unknown compound) 0.003 to 0.005 mg/ml, concentration(UDP-N-acetyl-D-glucosamine) 0 to 0.0025 M
Streptococcus pyogenes: hyaluronan synthase (EC 2.4.1.212), hasA (Q54866), hasA (Q54867), hasA (P0C0H0). Source: The active streptococcal hyaluronan synthases (HASs) contain a single HAS monomer and multiple cardiolipin molecules (PMID 9748290).
  - UDPglucuronate + UDP-N-acetyl-D-glucosamine => UDP + Hyaluronate; rate law Michaelis-Menten; pH 7, 30 °C; concentration(UDPglucuronate) 0.001 M, Km(UDP-N-acetyl-D-glucosamine) 0.000151 ± 2e-06 M, concentration(unknown compound) 0.02 to 0.03 mg/ml, concentration(UDP-N-acetyl-D-glucosamine) 1e-05 to 0.003 M
  - UDPglucuronate + UDP-N-acetyl-D-glucosamine => Hyaluronate + UDP; rate law Michaelis-Menten; pH 7, 30 °C; concentration(UDPglucuronate) 3e-05 to 0.001 M, concentration(UDP-N-acetyl-D-glucosamine) 0.0015 M, Km(UDPglucuronate) 3.6e-05 ± 5e-06 M, concentration(unknown compound) 0.02 to 0.03 mg/ml
Streptococcus pyogenes: hyaluronan synthase (EC 2.4.1.212), hasA (Q54867), hasA (P0C0H0), hasA (Q54866). Source: The active streptococcal hyaluronan synthases (HASs) contain a single HAS monomer and multiple cardiolipin molecules (PMID 9748290).
  - UDP-N-acetyl-D-glucosamine + UDPglucuronate => UDP + Hyaluronate; rate law Michaelis-Menten; recombinant; pH 7, 30 °C; concentration(unknown compound) 0.02 to 0.03 mg/ml, concentration(UDP-N-acetyl-D-glucosamine) 0.0015 M, Km(UDPglucuronate) 3.9e-05 ± 2e-06 M, concentration(UDPglucuronate) 3e-05 to 0.001 M
  - UDP-N-acetyl-D-glucosamine + UDPglucuronate => UDP + Hyaluronate; rate law Michaelis-Menten; recombinant; pH 7, 30 °C; concentration(UDP-N-acetyl-D-glucosamine) 0.0015 M, Km(UDPglucuronate) 3.7e-05 ± 3e-06 M, concentration(unknown compound) 0.02 to 0.03 mg/ml, concentration(UDPglucuronate) 3e-05 to 0.001 M
Streptococcus pyogenes: hyaluronan synthase (EC 2.4.1.212), hasA (Q54867), hasA (Q54866). Source: Purification and lipid dependence of the recombinant hyaluronan synthases from Streptococcus pyogenes and Streptococcus equisimilis (PMID 9933623).
  - UDP-N-acetyl-D-glucosamine + UDPglucuronate => UDP + Hyaluronate; cofactor Mg2+; recombinant; pH 7, 30 °C; concentration(UDP-N-acetyl-D-glucosamine) 0.0015 M, Vmax 9.722e-07 ± 3.056e-07 mol s^-1 g^-1, concentration(UDPglucuronate) 0 to 0.0025 M, concentration(unknown compound) 0.003 to 0.005 mg/ml, Km(UDPglucuronate) 1.1e-05 ± 5e-06 M, concentration(Mg2+) 0.02 M
  - UDP-N-acetyl-D-glucosamine + UDPglucuronate => Hyaluronate + UDP; activated by Cardiolipin; cofactor Mg2+; recombinant; pH 7, 30 °C; concentration(unknown compound) 0.003 to 0.005 mg/ml, concentration(UDP-N-acetyl-D-glucosamine) 0.0015 M, Vmax 5.5e-06 ± 9.167e-07 mol s^-1 g^-1, Km(UDPglucuronate) 0.000117 ± 2.3e-05 M, concentration(UDPglucuronate) 0 to 0.0025 M, concentration(Mg2+) 0.02 M, concentration(Cardiolipin) 0.002 M
Streptococcus pyogenes: hyaluronan synthase (EC 2.4.1.212), hasA (Q54867), hasA (Q54866), hasA (P0C0H0). Source: Analysis of the streptococcal hyaluronic acid synthase complex using the photoaffinity probe 5-azido-UDP-glucuronic acid (PMID 1447180).
  - UDPglucuronate + UDP-N-acetyl-D-glucosamine => UDP + Hyaluronate; pH 6.9, 30 °C; concentration(UDP-N-acetyl-D-glucosamine) 1e-05 to 0.0015 M, concentration(UDPglucuronate) 1e-05 to 0.001 M, Km(UDP-N-acetyl-D-glucosamine) 0.00015 M, Km(UDPglucuronate) 3.9e-05 M, concentration(unknown compound) 0.48 mg/ml
Streptococcus pyogenes: hyaluronan synthase (EC 2.4.1.212), hasA (Q54867), hasA (Q54866), hasA (P0C0H0). Source: The active streptococcal hyaluronan synthases (HASs) contain a single HAS monomer and multiple cardiolipin molecules (PMID 9748290).
  - UDP-N-acetyl-D-glucosamine + UDPglucuronate => Hyaluronate + UDP; rate law Michaelis-Menten; recombinant; pH 7, 30 °C; concentration(UDP-N-acetyl-D-glucosamine) 1e-05 to 0.003 M, Km(UDP-N-acetyl-D-glucosamine) 0.00015 ± 1e-06 M, concentration(UDPglucuronate) 0.001 M, concentration(unknown compound) 0.02 to 0.03 mg/ml
  - UDPglucuronate + UDP-N-acetyl-D-glucosamine => Hyaluronate + UDP; rate law Michaelis-Menten; pH 7, 30 °C; Km(UDP-N-acetyl-D-glucosamine) 0.000153 ± 4e-06 M, concentration(UDPglucuronate) 0.001 M, concentration(unknown compound) 0.02 to 0.03 mg/ml, concentration(UDP-N-acetyl-D-glucosamine) 1e-05 to 0.003 M